MNXR200350: MMP alpha-(1->4)-mannosyltransferase

Reaction: GDP (MNXM1103285) + alpha-D-mannosyl-(1->4)-[3-O-methyl-alpha-D-mannosyl)-(1->4)-]3-1-O,3-O-dimethyl-alpha-D-mannose (MNXM1560066) + H(+) (MNXM1) = GDP-alpha-D-mannose (MNXM1104188) + [3-O-methyl-alpha-D-mannosyl-(1->4)]3-1-O,3-O-dimethyl-alpha-D-mannose (MNXM1560064)
Mass and charge balanced.
EC numbers: 2.4.1.393 (MMP alpha-(1->4)-mannosyltransferase)

The same reaction in each source database:
- MetaCyc RXN-23879: GDP-alpha-D-mannose + [3-O-methyl-alpha-D-mannosyl-(1->4)]3-1-O,3-O-dimethyl-alpha-D-mannose => alpha-D-mannosyl-(1->4)-[3-O-methyl-alpha-D-mannosyl)-(1->4)-]3-1-O,3-O-dimethyl-alpha-D-mannose + GDP + H+
